Ortholog: polyadenylate-binding protein-interacting protein 2
KEGG ortholog K27470
Symbol: PAIP2

Functional classification:
KEGG Orthology (KO) > Brite Hierarchies > Protein families: genetic information processing > Messenger RNA biogenesis
Messenger RNA biogenesis > Eukaryotic type > mRNA surveillance and transport factors > Transport factors > eIF4F and regulatory proteins

Genes in model organisms:
Homo sapiens (human): PAIP2B, PAIP2
Mus musculus (house mouse): Paip2b, Paip2
Drosophila melanogaster (fruit fly): Paip2
Rattus norvegicus (rat): Paip2b, Paip2
Danio rerio (zebrafish): paip2b

Cross-references:
GO: 0000900

References:
Khaleghpour K et al. Translational repression by a novel partner of human poly(A) binding protein, Paip2. Mol Cell 7:205-16 (2001) PMID:11172725
